Text mining of the figure suggests these Homo sapiens genes: NRAS, HRAS, RAC1, NFATC4, NFAT5, IL4, NFATC3, KRAS, FOS, JUND, NFATC2, NFATC1, FOSB, JUNB, JUN, FOSL2, FOSL1

Caption: Model of NFAT/AP-1 complex regulation by Ras family GTPases in mast cells. Ras and Rac-1 are required for transcriptional activity of the NFAT/AP-1 complex. Ras signals do not regulate the subcellular localization of NFAT protein. Rac-1 regulates NFAT phosphorylation status and, hence, nuclear import. The effect of dominant inhibition of Ras upon NFAT/AP-1 transcriptional activity can be rescued by activated Rac-1, indicating that there is a Ras-dependent Rac-1 signaling pathway acting upon the NFAT/AP-1 complex in addition to the Ras-independent effect of Rac-1 upon NFAT subcellular localization. This latter pathway is postulated to target the AP-1 binding partner of NFAT.
Paper: Rac-1 Regulates Nuclear Factor of Activated T Cells (NFAT) C1 Nuclear Translocation in Response to Fcε Receptor Type 1 Stimulation of Mast Cells . Helen Turner, et al. J Exp Med. 1998 Aug 3;188(3):527-537. PMC2212472, Figure 7
Pathway figure: NFAT/AP-1 complex regulation by Ras family GTPases in mast cells
